Tryptophan biosynthesis protein (Tryptophan biosynthesis protein trpCF, trpC, UniProt P00909)

Organism: Escherichia coli K-12
EC: 4.1.1.48; 5.3.1.24

Function
Involved in catalytic activity. Bifunctional enzyme that catalyzes two sequential steps of tryptophan biosynthetic pathway. The first reaction is catalyzed by the isomerase, coded by the trpF domain; the second reaction is catalyzed by the synthase, coded by the trpC domain.

Reactions catalysed
 N-(5-phosphoribosyl)-anthranilate => 1-(o-carboxyphenylamino)-1'-deoxyribulose 5'-phosphate
1-(o-carboxyphenylamino)-1'-deoxyribulose 5'-phosphate + Hydrogen Ion => Water + Carbon dioxide
1-(o-carboxyphenylamino)-1'-deoxyribulose 5'-phosphate + Hydrogen Ion => Water + Carbon dioxide + (1S,2R)-1-C-(indol-3-yl)glycerol 3-phosphate
 N-(5-phosphoribosyl)-anthranilate => 1-(2-Carboxyphenylamino)-1'-deoxyribulose-5'-phosphate
1-(2-Carboxyphenylamino)-1'-deoxyribulose-5'-phosphate + Hydrogen Ion => Carbon dioxide + Water + (1S,2R)-1-C-(indol-3-yl)glycerol 3-phosphate

Reactions it takes part in
Anthranilate isomerase => Tryptophan biosynthesis protein